Phospholipase A2 Inhibitors
Mus musculus, Comparative Toxicogenomics Database, MeSH D064801

Phospholipase A2 Inhibitors results in decreased secretion of protein:
- Il6 (PMID 19765281)

Effects on cell and tissue processes:
- Phospholipase A2 Inhibitors results in decreased positive regulation of phospholipase A2 activity, in Serum (PMID 19765281)
